DPG (cpd00853) in ModelSEED biochemistry

formula C3H3O10P2, charge -5, mass 263.0; SMILES O=C([O-])[C@@H](COP(=O)([O-])[O-])OP(=O)([O-])[O-]; InChIKey XOHUEYCVLUUEJJ-UWTATZPHSA-I

Synonyms: (2R)-2,3-bis(phosphonatooxy)propanoate; (2R)-2,3-bisphosphoglycerate; 2,3-Bisphospho-D-glycerate; 2,3-Disphospho-D-glycerate; 2,3-P2-D-glycerate; 2,3-bisPGA; 2,3-bisphospho-D-glycerate; 2,3-bisphosphoglycerate

KEGG C01159; MetaCyc 23-DIPHOSPHOGLYCERATE; ChEBI 58248; BiGG 23dpg

Formed in:
- 1,3-Bisphospho-D-glycerate => H+ + DPG (rxn01216, EC 5.4.2.1, 5.4.2.4)
- ATP + 2-Phospho-D-glycerate <=> ADP + H+ + DPG (rxn01926, EC 2.7.2.-)
- ADP + Phosphate + cDPG => ATP + H+ + DPG (rxn02362, EC 4.6.1.-)
- H2O + cDPG => 2 H+ + DPG (rxn11411)
- NADP + Phosphate + Glyceraldehyde3-phosphate <=> NADPH + 2 H+ + DPG (rxn30562, EC 1.2.1.13-)
- NAD + Phosphate + Glyceraldehyde3-phosphate <=> NADH + 2 H+ + DPG (rxn30676)
- H+ + 2-Phospho-D-glycerate + PTSH-PHOSPHORYLATED <=> DPG + Protein-Histidines (rxn43686)
- ADP + Phosphate + cyclic (2R)-2,3-bisphosphoglycerate => ATP + H+ + DPG (rxn51543)
- H2O + cyclic (2R)-2,3-bisphosphoglycerate => 2 H+ + DPG (rxn55247)
- H2O + cyclic 2,3-bisphosphoglycerate => 2 H+ + DPG (rxn57075)
- ADP + Phosphate + cyclic 2,3-bisphosphoglycerate => ATP + H+ + DPG (rxn58909)
Consumed in:
- H2O + DPG <=> Phosphate + 3-Phosphoglycerate (rxn01104, EC 3.1.3.13)
- H2O + DPG <=> Phosphate + 2-Phospho-D-glycerate (rxn16373, EC 3.1.3.80)
- ADP + H+ + DPG <=> ATP + 3-Phosphoglycerate (rxn30746)
- DPG + Protein-Histidines <=> H+ + 3-Phosphoglycerate + PTSH-PHOSPHORYLATED (rxn40975)
- DPG + Protein-Histidines <=> PTSH-PHOSPHORYLATED + CPD-16758 (rxn44408)